Relations of Homo sapiens RUBCN in Comparative Toxicogenomics Database, through Pathway Commons
Pathway Commons computed the links between genes from records about chemicals. Many just mean that two genes share a chemical or a treatment in the cited papers.

RUBCN has its expression controlled by NOG [PMID 27188386].
RUBCN is affected by FR900359 [PMID 37730182]; N(alpha)-methyl-L-tryptophan [PMID 31054353]; N,N-diethyl-m-toluamide [PMID 27091632]; benzo[a]pyrene [PMID 27901495]; cadmium atom [PMID 35301059]; carbamazepine [PMID 25979313]; cyclosporin A [PMID 20106945, 25562108]; dicrotophos [PMID 28302478]; dorsomorphin [PMID 27188386]; doxorubicin [PMID 29803840]; entinostat [PMID 26272509, 27188386]; fipronil [PMID 27091632]; nickel sulfate [PMID 16780908]; ozone [PMID 35430440]; paracetamol [PMID 29067470]; silicon dioxide [PMID 25351596]; sunitinib [PMID 31533062]; urethane [PMID 28818685]; valproic acid [PMID 23179753, 25979313, 27188386].